Reaction: ATP + L-Isoleucine + L-Glutamate <-> ADP + Phosphate + L-gamma-Glutamyl-L-isoleucine (SABIO-RK)

Escherichia coli: glutamate---cysteine ligase (EC 6.3.2.2), gshA (P0A6W9), gshA (Q8X900), gshA (P0A6X0). Source: Escherichia coli gamma-Glutamylcysteine Synthetase (PMID 11675389).
  ATP + L-Glutamate + L-Isoleucine => Phosphate + L-gamma-Glutamyl-L-isoleucine + ADP; cofactor Mn2+; recombinant; pH 8.2, 37 °C; concentration(ATP) 0.01 M, concentration(Mn2+) 0.01 M, Vmax 22.5 ± 1.389 mol s^-1 g^-1, concentration(L-Glutamate) 0.025 M, Km(L-Isoleucine) 0.0093 ± 0.0011 M
Escherichia coli: glutamate---cysteine ligase (EC 6.3.2.2), gshA (P0A6X0), gshA (P0A6W9), gshA (Q8X900). Source: Escherichia coli gamma-Glutamylcysteine Synthetase (PMID 11675389).
  L-Isoleucine + L-Glutamate + ATP => Phosphate + L-gamma-Glutamyl-L-isoleucine + ADP; cofactor Mg2+; recombinant; pH 8.2, 37 °C; concentration(L-Glutamate) 0.025 M, Vmax 18.33 ± 2.778 mol s^-1 g^-1, concentration(ATP) 0.01 M, concentration(Mg2+) 0.025 M, Km(L-Isoleucine) 0.023 ± 0.007 M